A KEGG ortholog group

## Pathways
- cAMP signaling pathway (map04024)
- Neuroactive ligand-receptor interaction (map04080)
- Hormone signaling (map04081)
- Cushing syndrome (map04934)

## Functional classification
- KEGG Orthology (KO) > Brite Hierarchies > Protein families: signaling and cellular processes > G protein-coupled receptors
- G protein-coupled receptors > Secretin receptor family > Hypothalamic hormone > Corticotropin-releasing hormone (CRH)

Name of this ortholog: corticotropin releasing hormone receptor 2
KEGG ortholog K04579
Symbol: CRHR2

## Genes in model organisms
- Homo sapiens (human): CRHR2
- Mus musculus (house mouse): Crhr2
- Rattus norvegicus (rat): Crhr2
- Danio rerio (zebrafish): crhr2

## Cross-references
- GO: 0015056

## References
- Liaw CW et al. Cloning and characterization of the human corticotropin-releasing factor-2 receptor complementary deoxyribonucleic acid. Endocrinology 137:72-7 (1996) PMID:8536644
